Organism: Mus musculus

Ligands in cell-cell communication lists:
1. Fasl: listed by Cain 2020, Ding 2016, Yuzwa 2016
2. Tnfsf13 (Tumor necrosis factor ligand superfamily member 13): listed by Cain 2020, Ding 2016, Yuzwa 2016
3. Calm1 (Calmodulin-1): listed by Cain 2020
4. Tnf (Tumor necrosis factor): listed by Yuzwa 2016

Receptor: Fasn
Protein name: Fatty acid synthase